# Lycocernuine
KEGG compound C09874

## Properties
* Formula: C16H26N2O2
* Exact mass: 278.1994
* Mol weight: 278.39

## Classification
* Phytochemical compounds > Alkaloids > Alkaloids derived from lysine > Quinolizidine alkaloids

## Cross-references
* CAS: 6871-55-2
* PubChem: 12060
* ChEBI: 6589
* KNApSAcK: C00001943
* J-GLOBAL: J82.411I
